# Icam1|Icam4
Organism: Mus musculus

Ligands in cell-cell communication lists:
1. Itgax+Itgb2: listed by Baccin 2020; membrane ligand; curators' verdict: correct; PMID 16988024